MNXR201547: reaction in the MetaNetX namespace

Reaction: PMF [side 1] + Na(+) [side 2] + L-serine [side 2] = PMF [side 2] + Na(+) [side 1] + L-serine [side 1]
Mass and charge balanced. Transport between compartments.
Compounds:
- PMF (MNXM01; mnx:PMF), H, charge 1, SMILES [H+]
- Na(+) (MNXM27; chebi:29101), Na, charge 1, SMILES [Na+]
- L-serine (MNXM737787; chebi:33384), C3H7NO3, charge 0, SMILES [NH3+][C@@H](CO)C(=O)[O-]

The same reaction in each source database:
- Rhea 71159: L-serine(out) + Na(+)(out) + H(+)(in) = L-serine(in) + Na(+)(in) + H(+)(out)
